# Deoxycytidylate deaminase (gene DCTD, UniProt P32321, HMDBP00002, locus 4q35.1); also called dCMP deaminase

Organism: Homo sapiens
EC: 3.5.4.12
Location: Cytoplasmic
General function: Involved in zinc ion binding
Specific function: Supplies the nucleotide substrate for thymidylate synthetase.
Domains: dCMP_cyt_deam_1 (PF00383)

## Reactions
reaction R01663 (experimental data)

## Associated metabolites
dUMP; dCMP; Ammonia; Water; Cytarabine (PMID 19842938)

## Pathways
Beta Ureidopropionase Deficiency (SMP00172); Dihydropyrimidinase Deficiency (SMP00178); Gemcitabine Action Pathway (SMP00446); Gemcitabine Metabolism Pathway (SMP00603); MNGIE (Mitochondrial Neurogastrointestinal Encephalopathy) (SMP00202); Pyrimidine metabolism (map00240); Pyrimidine metabolism (map00240); UMP Synthase Deficiency (Orotic Aciduria) (SMP00219)

## Gene Ontology
Biological process: pyrimidine nucleobase metabolic process; pyrimidine nucleoside biosynthetic process; nucleotide biosynthetic process; pyrimidine nucleotide metabolic process
Cellular component: cytosol
Function: cation binding; hydrolase activity; catalytic activity; binding; hydrolase activity, acting on carbon-nitrogen (but not peptide) bonds; transition metal ion binding; zinc ion binding; metal ion binding; ion binding
Molecular function: dCMP deaminase activity; zinc ion binding; metal ion binding

## References
PMID 7685356, PMID 7642519, PMID 14702039, PMID 15815621, PMID 15489334, PMID 15592455